2 reactions in ModelSEED biochemistry, ordered through shared intermediates.

1. rxn01183 | 4-Coumaroyl-CoA:agmatine N4-coumaroyltransferase | Agmatine + 4-Coumaroyl-CoA <=> CoA + H+ + N-(4-Guanidinobutyl)-4-hydroxycinnamide | EC 2.3.1.64; dG'0 -6.3 +/- 0.5 kcal/mol (eQuilibrator)
2. rxn21613 | RXN-11292.c | H2O2 + 2 N-(4-Guanidinobutyl)-4-hydroxycinnamide => 2 H2O + Hordatine A

These steps belong to the MetaCyc pathway hordatine biosynthesis.
Classes: Nitrogen-Containing Secondary Compound Biosynthesis; Secondary Metabolite Biosynthesis